Pathway figure: Predicted rhythmicity of the mitochondrial short-chain, fatty acid elongation pathway
Paper: Circadian regulation in human white adipose tissue revealed by transcriptome and metabolic network analysis. Skevoulla Christou, et al. Sci Rep. 2019;9:2641. PMC6389935, Figure 5

Caption: Predicted rhythmicity of the mitochondrial short-chain, fatty acid elongation pathway. The activity of metabolic reactions in a metabolic model was assessed using the ‘Fast iMAT’ algorithm of MUFINS using averaged transcriptome samples and the human metabolic model Recon2 as input. For each reaction within the metabolic model we obtained a predicted metabolic activity profile across the circadian cycle. EC numbers represent specific enzymatic reactions. Circles and boxes indicate metabolites and reactions, respectively. Red boxes indicate reactions that were identified as rhythmic. Lines next to each circadian reaction indicate the dynamics (high or low) for each reaction across each of the five biopsy time points.
